Organism: Bos taurus
Type: enzyme
General function: Involved in protein binding
Specific function: Inhibits potassium fluxes in cells. May regulate Kv1 family channel proteins by retaining a fraction of channels in endomembranes (By similarity).

## Associated metabolites
Potassium

Protein: Putative potassium channel regulatory protein (gene KCNRG, UniProt Q863D4, BMDBP02640)